Organism: Homo sapiens
Source: UniProt keyword, keyword

Members (21):
AIFM3, AOX1, CIAPIN1, CISD1, CISD2, CISD3, FBXL5, FDX1, FDX2, FECH, GLRX2, GLRX5, KIAA0753, NDUFS1, NDUFV2, RFESD, SDHB, SLC25A39, UQCRFS1, UQCRFS1P1, XDH

Category: 2Fe-2S